Candidate Homo sapiens genes, from OCR of the figure and alias matching: CCL21, VEGFC, CCR2, CCR7

Caption: Schematic diagram of the proposed role of CCL21/CCR7 axis in lymphangiogenesis. (A, B) Molecular crosstalk between tumor cells and LECs. 1) Tumor cells enhance the expression of VEGF-C in response to CCL21/CCR7 signaling and promote sprouting of new lymphatics. 2) CCR7-expressing LECs have a direct lymphangiogenic potential by stimulating the pro-lymphangiogenic traits of LECs. 3) LECs respond to CCL21/CCR7 axis through the modulation of VEGFR-3 signaling pathway.
Paper: The role of CCL21/CCR7 chemokine axis in breast cancer-induced lymphangiogenesis. Elena Tutunea-Fatan, et al. Mol Cancer. 2015;14:35. PMC4339430, Figure 6
Pathway figure: Proposed role of CCL21/CCR7 axis in lymphangiogenesis
